CEP-11004
Homo sapiens, Comparative Toxicogenomics Database, MeSH C469298

Interactions in context:
- CEP-11004 inhibits the reaction [Copper results in increased expression of APP mRNA] (PMID 18583042)
- CEP-11004 inhibits the reaction [Copper results in increased expression of BACE1 mRNA] (PMID 18583042)
- CEP-11004 inhibits the reaction [Lipopolysaccharides results in increased expression of CD83 protein] (PMID 17698565)
- CEP-11004 inhibits the reaction [Poly I-C results in increased expression of CD83 protein] (PMID 17698565)
- CEP-11004 inhibits the reaction [Lipopolysaccharides results in increased expression of CD86 protein] (PMID 17698565)
- CEP-11004 inhibits the reaction [Poly I-C results in increased expression of CD86 protein] (PMID 17698565)
- CEP-11004 inhibits the reaction [Lipopolysaccharides results in increased secretion of IL10 protein] (PMID 17698565)
- CEP-11004 inhibits the reaction [Poly I-C results in increased secretion of IL10 protein] (PMID 17698565)
- CEP-11004 inhibits the reaction [Lipopolysaccharides results in increased secretion of IL6 protein] (PMID 17698565)
- CEP-11004 inhibits the reaction [Poly I-C results in increased secretion of IL6 protein] (PMID 17698565)
- CEP-11004 inhibits the reaction [Lipopolysaccharides results in increased phosphorylation of MAPK14 protein] (PMID 17698565)
- CEP-11004 inhibits the reaction [Lipopolysaccharides results in increased phosphorylation of MAPK8 protein] (PMID 17698565)
- CEP-11004 inhibits the reaction [Lipopolysaccharides results in increased secretion of TNF protein] (PMID 17698565)
- CEP-11004 inhibits the reaction [Poly I-C results in increased secretion of TNF protein] (PMID 17698565)
